MNXR196677: reaction in the MetaNetX namespace

Reaction: kauralexin A3 (MNXM1365606) + a reduced flavin (MNXM728238) + O2 (MNXM735438) = kauralexin A2 (MNXM1368717) + an oxidized flavin (MNXM729100) + H2O (WATER)
Not balanced or not checked.
EC numbers: 1.14.14

The same reaction in each source database:
- MetaCyc RXN-12598: kauralexin A3 + dioxygen + a reduced [NADPH-hemoprotein reductase] => kauralexin A2 + H2O + an oxidized [NADPH-hemoprotein reductase] + H+
